# pdk4, pyruvate dehydrogenase kinase, isozyme 4 (Danio rerio)

Lipid-related gene in the LIPID MAPS Proteome Database (LMP012076). Gene ID 561007. UniProt B3DIT9.

Synonyms: si:rp71-57j15.4